Text mining of the figure suggests these Homo sapiens genes: MITF, RELA, SNX10

Caption: Schematic representation of genes involved in osteoclast-poor and osteoclast-rich osteopetrosis. In red are indicated genes involved in the pathogenesis of ARO. MCSF and RANKL, cytokines secreted by osteoblasts and osteocytes, are necessary for the differentiation of osteoclast precursors into mature and resorbing osteoclasts. When these signals are absent (TNFSF11 gene mutations) or the pathway is interrupted by the lack of cytokine receptors (TNFRSF11A and CSF1R gene mutations), osteoclast precursors are not able to differentiate into mature osteoclast causing osteoclast-poor forms of osteopetrosis. Alternatively, if osteopetrosis is caused by mutations in genes encoding for protein necessary for bone resorption, the disease is defined as osteoclast-rich osteopetrosis. On the right of the figure, are indicated genes involved in bone resorption activity with different roles: i.e., acidification of resorption lacunae and pH regulation (TCIRG1, CLCN7, OSTM1, and CAII), vesicular trafficking and sorting of protein complex to the membrane (SNX10 and PLEKHM1), cytoskeletal rearrangement for ruffle border formation (FERMT3 and LRRK1). Other molecules involved in different signal transductions, essential for osteoclast functions (MITF, LRP5, and IKBKG) are reported.
Paper: One Disease, Many Genes: Implications for the Treatment of Osteopetroses. Sara Penna, et al. Front Endocrinol (Lausanne). 2019;10:85. PMC6389615, F1
Pathway figure: Schematic representation of genes involved in osteoclast-poor and osteoclast-rich osteopetrosis
